Pathway figure: Schematic representation of pathways involved in the control of insulin secretion and possible involvement of TRPM5
Paper: TRPM5 regulates glucose-stimulated insulin secretion. Lili R. Brixel, et al. Pflugers Arch. ;460(1):69-76. PMC5663632, F4

Caption: Schematic representation of pathways involved in the control of insulin secretion and possible involvement of TRPM5. a During low levels of glucose (<5 mM), few glucose molecules are metabolized. This results in a low ATP/ADP ratio within the pancreatic β-cell. The (KATP) channel is active and transports K+ ions out of the cell contributing to the resting membrane potential causing VDCCs to remain closed and insulin-filled vesicles to pause within the cytoplasm beneath the outer cell membrane. b At elevated glucose levels (>5 mM), the glucose uptake increases and consequently leads to enhanced ATP production. The resulting high ATP/ADP ratio within the cell closes the (KATP) channel, and the membrane potential is shifted to the K+ equilibrium potential. This depolarization needs further amplification, e.g., via activation of TRPM5 resulting in Na+-influx (arrow 1), to reach the VDCC activation potential of around 0 mV with a consequential influx of Ca2+ ions that trigger insulin secretion (triggering pathway). The processing of glucose does not only lead to ATP production that closes (KATP) channels but also results in production of cADPR and NAADP that both can stimulate the release of stored Ca2+ from intracellular stores and thus are able to activate TRPM5. Thus, TRPM5 could also be part of the metabolic amplifying pathway of glucose-induced insulin secretion (arrow 2). Besides a possible function in the described triggering and/or amplifying pathway, the presented indispensability of TRPM5 for proper insulin secretion even with VDCC activation by arginine stimulation could also go along with a role of TRPM5 in the direct secretion process, e.g., as part of the process of vesicle–membrane fusion (arrow 3)
